ioxynil
organism not stated, Comparative Toxicogenomics Database, MeSH C008161

Interactions in context:
- ioxynil inhibits the reaction [Triiodothyronine promotes the reaction [POLR2A protein modified form binds to THRB exon]] (PMID 24449421)
- ioxynil inhibits the reaction [Triiodothyronine promotes the reaction [POLR2A protein modified form binds to THRB promoter]] (PMID 24449421)
- ioxynil inhibits the reaction [Triiodothyronine results in increased expression of THIBZ.S mRNA] (PMID 24449421)
- ioxynil inhibits the reaction [Triiodothyronine results in increased expression of THRB mRNA] (PMID 24449421)
